complement component 1 Q subcomponent-binding protein, mitochondrial
KEGG ortholog K15414
Symbol: C1QBP

## Diseases
Combined oxidative phosphorylation deficiency (H00891)

## Functional classification
KEGG Orthology (KO) > Brite Hierarchies > Protein families: signaling and cellular processes > Glycosaminoglycan binding proteins
Glycosaminoglycan binding proteins > Hyaluronan > Extracellular matrix or blood plasma proteins

## Genes in model organisms
Homo sapiens (human): C1QBP
Mus musculus (house mouse): C1qbp
Drosophila melanogaster (fruit fly): P32
Caenorhabditis elegans (nematode): cri-3
Saccharomyces cerevisiae (budding yeast): MAM33
Arabidopsis thaliana (thale cress): AT2G39790, AT2G39795, AT3G55605, AT4G31930, AT5G02050, AT5G05990
Rattus norvegicus (rat): C1qbp
Danio rerio (zebrafish): c1qbp
Schizosaccharomyces pombe (fission yeast): mam33
Oryza sativa japonica (Japanese rice): 4325458, 4325461, 4325462, 4340910

## References
Krainer AR et al. Functional expression of cloned human splicing factor SF2: homology to RNA-binding proteins, U1 70K, and Drosophila splicing regulators. Cell 66:383-94 (1991) PMID:1830244
